Curated chemical-gene interactions, Comparative Toxicogenomics Database
Organism: Homo sapiens

Effects on cell and tissue processes:
- [2,4,5,2',4',5'-hexachlorobiphenyl affects ganglioside metabolic process] which results in decreased abundance of the compound, in Neurons, Cell Line, Tumor (PMID 34627992)

Compound: G(M1) Ganglioside (MeSH D005677)
